UMP biosynthesis via de novo pathway in Psychrobacter sp. (strain PRwf-1)

Class: Pyrimidine metabolism

Sub-pathway: (S)-dihydroorotate from bicarbonate
Step 2 of 3: Aspartate carbamoyltransferase catalytic subunit, gene pyrB (PsycPRwf_1856), UniProt A5WGK5, EC 2.1.3.2
  carbamoyl phosphate + L-aspartate = N-carbamoyl-L-aspartate + phosphate + H(+) [RHEA:20013]
  Evidence for the pathway: by sequence model

Sub-pathway: orotate from (S)-dihydroorotate (quinone route)
Step 1 of 1: Dihydroorotate dehydrogenase (quinone), gene pyrD (PsycPRwf_0934), UniProt A5WDZ3, EC 1.3.5.2
  (S)-dihydroorotate + a quinone = orotate + a quinol [RHEA:30187]
  Cofactors: FMN
  Location: Cell membrane; Peripheral membrane protein
  Evidence for the pathway: by sequence model
